Possible Homo sapiens genes, matched automatically to the figure's text: USE1, UBA6, RGS4

Caption: USE1 is a critical ubiquitin-conjugating enzyme in lung cancer cells. Nascent proteins synthesized at ribosomes undergo folding and maturation with the assistance of chaperones such as Hsp70 and Hsp90. Correctly folded proteins are translocated to other parts of the cell and perform their physiological functions, eg, activated transmembrane GPCRs stimulate signaling by promoting the exchange of GDP with GTP on Gα, while regulator of G-protein signaling (RGS) proteins inhibit Gα signaling by promoting hydrolysis of the bound GTP. These proteins are subsequently marked, such as by phosphorylation, for degradation. Incorrectly folded, or correctly folded but damaged (such as by oxidation), proteins are also degraded to maintain proteostasis. The major protein degradation pathway, ubiquitination, starts with charging the ubiquitin-activating enzyme E1 (eg, Uba6) with a ubiquitin moiety. The ubiquitin is in turn transferred to a ubiquitin-conjugating enzyme E2 (eg, USE1) and subsequently to proteins targeted for degradation via association of the E2 with a ubiquitin-ligase E3. Ubiquitinated proteins are eventually degraded by the proteasome, and the free ubiquitin molecules are recycled. Perturbation of the ubiquitination pathway (eg, knockdown of USE1) disrupts proteostasis and results in accumulation of misfolded and/or damaged proteins, ultimately leading to cell death via apoptosis. In addition to these general effects, functional disruption of a specific component of the pathway, such as USE1, would also cause accumulation of its substrates (eg, RGS4), thus enhancing or prolonging their physiological function (eg, RGS4 as a tumor suppressor).
Paper: Editorial: A USE1ful Biomarker and Molecular Target in Lung Cancer?. Wanping Xu, et al. J Natl Cancer Inst. 2017 Mar;109(3):djw227. PMC6059118, F1
Pathway figure: USE1 is a critical ubiquitin-conjugating enzyme in lung cancer cells
